Selenoprotein M Promotes Hypothalamic Leptin Signaling and Thioredoxin Antioxidant Activity
Selenoprotein M Promotes Hypothalamic Leptin Signaling and Thioredoxin Antioxidant Activity. Ting Gong, et al. Antioxid Redox Signal.  October 2021;35(10):775-787. PMC8617589, F10

Hypothalamic SELENOM promotes ER homeostasis and TXN activity. SELENOM enhances activity of the TXN system, which serves to attenuate ER stress and facilitate activation of the NF-κB pathway. Leptin also promotes NF-κB activation in parallel with its documented effect on STAT3 signaling. On stimulation, both NF-κB and STAT3 translocate to the nucleus and act as transcription factors on a host of target genes. CEBPD, LCN2, and TXNIP comprise NF-κB target genes that are significantly downregulated by SELENOM deficiency. Color images are available online only.

Text mining of the figure suggests these Homo sapiens genes: SELENOM, LCN2, CEBPD, TXNIP, TXN, STAT3
